ZNF862 (Homo sapiens): relations recorded in Comparative Toxicogenomics Database
Pathway Commons computed the links between genes from records about chemicals. Many just mean that two genes share a chemical or a treatment in the cited papers.

ZNF862 has its expression controlled by NOG [PMID 27188386].
ZNF862 is affected by 17beta-estradiol [PMID 31614463]; aflatoxin B1 [PMID 30157460]; all-trans-retinoic acid [PMID 23724009]; aristolochic acid A [PMID 33212167]; benzo[a]pyrene [PMID 27901495]; benzo[e]pyrene [PMID 30157460]; butanal [PMID 26079696]; copper(II) sulfate [PMID 19549813]; dorsomorphin [PMID 27188386]; entinostat [PMID 26272509, 27188386]; ethyl methanesulfonate [PMID 23649840]; methapyrilene [PMID 30157460]; methyl methanesulfonate [PMID 23649840]; niclosamide [PMID 36318118]; silicon dioxide [PMID 25895662]; valproic acid [PMID 23179753, 25192806].